MNXR196978: reaction in the MetaNetX namespace

Reaction: FADH2 (MNXM1105762) + 2 H(+) (MNXM1) + Hydroxymalonyl-ACP (MNXM738310) = FAD (MNXM1364149) + a (2R)-2-hydroxy-3-oxopropanoyl-[acp] (MNXM164416) + H2O (WATER)
Mass and charge balanced.
EC numbers: 1.2.98.-

The same reaction in each source database:
- ModelSEED rxn41821: H2O + FAD + 2-hydroxy-3-oxopropanoyl-ACP = H+ + FADH2 + Hydroxymalonyl-ACP
